Curated chemical-gene interactions, Comparative Toxicogenomics Database
Organism: Homo sapiens

The compound results in increased expression of mRNA:
- ABCA1, SREBF1 (PMID 16107141)

Interactions in context:
- the compound inhibits the reaction [Lipopolysaccharides results in increased secretion of IL6 protein] (PMID 16107141)
- the compound binds to and results in increased activity of NR1H2 protein (PMID 16107141)
- the compound binds to and results in increased activity of NR1H3 protein (PMID 16107141)

Compound: GSK 3987 (MeSH C504517)
